di-(5-methylhexyl)phthalate
organism not stated, Comparative Toxicogenomics Database, MeSH C042791

Di-(5-methylhexyl)phthalate results in increased activity of protein:
- ESR1 (PMID 24994688)

Di-(5-methylhexyl)phthalate results in decreased activity of protein:
- ESR2 (PMID 24994688)
